An enzyme

## Reaction
* (1) tobramycin + carbamoyl phosphate + ATP + H2O = nebramycin 5' + AMP + diphosphate + phosphate (overall reaction)
* (1a) carbamoyl phosphate + ATP + H2O = diphosphate + O-carbamoyladenylate + phosphate
* (1b) O-carbamoyladenylate + tobramycin = AMP + nebramycin 5'
* (2) kanamycin A + carbamoyl phosphate + ATP + H2O = 6''-O-carbamoylkanamycin A + AMP + diphosphate + phosphate (overall reaction)
* (2a) carbamoyl phosphate + ATP + H2O = diphosphate + O-carbamoyladenylate + phosphate
* (2b) O-carbamoyladenylate + kanamycin A = AMP + 6''-O-carbamoylkanamycin A

## Reactions in KEGG
* Kanamycin B + Carbamoyl phosphate + ATP + H2O <=> Nebramycin factor 4 + AMP + Diphosphate + Orthophosphate (R11279)
* Tobramycin + Carbamoyl phosphate + ATP + H2O <=> Nebramycin 5' + AMP + Diphosphate + Orthophosphate (R10767)
* Carbamoyl phosphate + ATP + H2O <=> Diphosphate + O-Carbamoyladenylate + Orthophosphate (R10541)
* O-Carbamoyladenylate + Tobramycin <=> AMP + Nebramycin 5' (R10543)
* Kanamycin A + Carbamoyl phosphate + ATP + H2O <=> 6''-O-Carbamoylkanamycin A + AMP + Diphosphate + Orthophosphate (R10768)
* O-Carbamoyladenylate + Kanamycin A <=> AMP + 6''-O-Carbamoylkanamycin A (R10544)

## Substrates
* tobramycin; carbamoyl phosphate; ATP; H2O; O-carbamoyladenylate; kanamycin A

## Products
* nebramycin 5'; AMP; diphosphate; phosphate; O-carbamoyladenylate; 6''-O-carbamoylkanamycin A

## Pathways
* Neomycin, kanamycin and gentamicin biosynthesis (map00524)
* Biosynthesis of secondary metabolites (map01110)

This enzyme is nebramycin 5' synthase.
EC 6.1.2.2
Class: Ligases > Forming carbon-oxygen bonds > acid-alcohol ligases (ester synthases)
Systematic name: tobramycin:carbamoyl phosphate ligase (AMP,phosphate-forming)
Also called: tobramycin carbamoyltransferase; TobZ

## Comment
* Requires Fe(III). The enzyme from the bacterium Streptoalloteichus tenebrarius catalyses the activation of carbamoyl phosphate to O-carbamoyladenylate and the subsequent carbamoylation of kanamycin and tobramycin.

## Orthologs
* nebramycin 5' synthase (tobZ, K20579)

## History
* EC 6.1.2.2 created 2014

## References
* Parthier C et al. The O-carbamoyltransferase TobZ catalyzes an ancient enzymatic reaction. Angew Chem Int Ed Engl 51:4046-52 (2012) PMID:22383337
